Organism: Homo sapiens
Category: Metabolite Pathway / Metabolic

Steps:
1. PC(11M3/13M5) + L-Serine => PS(11M3/13M5) + Choline; catalyst: Phosphatidylserine synthase 1 (PTDSS1); EC 2.7.8.-
2. PS(11M3/13M5) => PE(11M3/13M5) + Carbon dioxide; catalyst: Phosphatidylserine decarboxylase proenzyme (PISD)
3. Ethanolamine + Adenosine triphosphate => Adenosine diphosphate + Hydrogen Ion + O-Phosphoethanolamine; catalyst: Choline kinase alpha (CHKA); EC 2.7.1.82
4. Cytidine triphosphate + O-Phosphoethanolamine => CDP-Ethanolamine + Pyrophosphate; catalyst: Ethanolamine-phosphate cytidylyltransferase (PCYT2); EC 2.7.7.14
5. DG(11M3/13M5/0:0) + CDP-Ethanolamine => Cytidine monophosphate + PE(11M3/13M5); catalyst: Choline/ethanolaminephosphotransferase 1 (CEPT1)

Linked pathways:
Phosphatidylcholine Biosynthesis via PC(11M3/13M5)

Proteins:
Phosphatidylserine synthase 1 (PTDSS1, P48651); Phosphatidylserine decarboxylase proenzyme (PISD, Q9UG56); Ethanolamine-phosphate cytidylyltransferase (PCYT2, Q99447); Choline/ethanolaminephosphotransferase 1 (CEPT1, Q9Y6K0); Choline kinase alpha (CHKA, P35790)

Metabolites:
Adenosine diphosphate; Adenosine triphosphate; CDP-Ethanolamine; Carbon dioxide; Choline; Cytidine monophosphate; Cytidine triphosphate; DG(11M3/13M5/0:0); Ethanolamine; Hydrogen Ion; L-Serine; O-Phosphoethanolamine; PC(11M3/13M5); PE(11M3/13M5); PS(11M3/13M5); Pyrophosphate

Summary:
Phosphatidylethanolamines (PE) are a class of phospholipids that incorporate a phosphoric acid headgroup into a diacylglycerol backbone. They are the second most abundant phospholipid in eukaryotic cell membranes, and contrary to phosphatidylcholine, it is concentrated with phosphatidylserine in the cell membrane's inner leaflet. In Homo sapiens, there exist two phosphatidylethanolamine biosynthesis pathways. In the visualization, all enzymes that are dark green in colour are membrane-localized. The first pathway synthesizes phosphatidylethanolamine from ethanolamine via the Kennedy pathway. First, the cytosol-localized enzyme choline/ethanolamine kinase catalyzes the conversion of choline into phosphocholine. Second, choline-phosphate cytidylyltransferase, localized to the endoplasmic reticulum membrane, catalyzes the conversion of phosphocholine to CDP-choline. Last, choline/ethanolaminephosphotransferase catalyzes phosphatidylcholine biosynthesis from CDP-choline. It requires either magnesium or manganese ions as cofactors. Phosphatidylethanolamine is also synthesized from phosphatidylserine at the mitochondrial inner membrane by phosphatidylserine decarboxylase. Phosphatidylserine, itself, is synthesized using a base-exchange reaction with phosphatidylcholine. This reaction is catalyzed by phosphatidylserine synthase which is located in the endoplasmic reticulum membrane.

References:
PMID 22791820, PMID 10893425, PMID 19915674, PMID 1618328, PMID 16554811, PMID 15489334, PMID 9083101, PMID 14702039

Pathway: Phosphatidylethanolamine Biosynthesis PE(11M3/13M5) (SMP0030374, PW031256)